Organism: Homo sapiens
Assembly: Heterodimer

Components:
- PIK3R1 (Phosphatidylinositol 3-kinase regulatory subunit alpha, UniProt P27986-2), 1 copy
- PIK3CB (Phosphatidylinositol 4,5-bisphosphate 3-kinase catalytic subunit beta isoform, UniProt P42338), 1 copy

EC: 2.7.1.153
Rhea reactions: RHEA:21292
hu.MAP: huMAP3_05061.1
Evidence: biological system reconstruction evidence based on inference from background scientific knowledge used in manual assertion (ECO:0005547)
References: PMID 26140278, PMID 20379207, PMID 24587488

Complex: Phosphatidylinositol 3-kinase complex class IA, p110beta/p55alpha
Complex Portal accession: CPX-5974

Uses 1-phosphatidyl-1D-myo-inositol 4,5-bisphosphate/PI(4,5)P2 (CHEBI:18348) as a substrate to generate the product 1-phosphatidyl-1D-myo-inositol 3,4,5-trisphosphate/PI(3,4,5)P3 (CHEBI:16618) which initiates major signaling pathways downstream. Performs a central role in cellular signaling, mediating responses to growth factors and extracellular stimuli. This variant is found to be ubiquitously expressed in human cells.

Properties: PI3Ks are divided into 3 classes based on sequence homology between catalytic subunits and substrate specificity. The class I PI3Ks are further subdivided into two subclasses based on their regulatory subunits, with class IA consisting of three catalytic subunits (p110alpha (PIK3CA), beta(PIK3CB), and delta(PIK3CD)) which associate as obligate heterodimers with one of five different regulatory subunits (p85alpha (PIK3R1), p55alpha(PIK3R1), p50alpha(PIK3R1), p85beta(PIK3R2), and p55gamma(PIK3R3)) collectively referred to as p85, while the class IB consists of a single catalytic subunit, p110gamma (PIK3CG), that can associate with either of two regulatory subunits, p87 (PIK3R6) and p101(PIK3R5). The regulatory subunit maintains the catalytic subunit in an inactive state. Once RTKs are activated, the regulatory subunits binds phosphorylated sites on these receptors via its SH2 domain, leading to activation of the catalytic subunit.

Gene Ontology: phosphatidylinositol 3-kinase complex, class IA (GO:0005943); 1-phosphatidylinositol-4-phosphate 3-kinase activity (GO:0035005)